Curated chemical-gene interactions, Comparative Toxicogenomics Database
Organism: Didelphis virginiana

Interactions in context:
- the compound binds to and results in decreased activity of ADRB2 protein (PMID 12606629)

Compound: ICI 118551 (MeSH C026777)
